Control of GnRH secretion by growth factors and small molecules produced by glial cells
Contribution of Glial-Neuronal Interactions to the Neuroendocrine Control of Female Puberty. Sergio R. Ojeda, et al. Eur J Neurosci. ;32(12):2003-2010. PMC3058235, F1

Control of GnRH secretion by growth factors and small molecules produced by glial cells. Some growth factors (bFGF, IGF-1, TGFβ1) act directly on GnRH neurons to stimulate production of GnRH. In contrast, growth factors of the epidermal growth factor family (TGFα and NRGs) act indirectly by stimulating the glial release of bioactive substances which, like PGE2, act on GnRH neurons to stimulate GnRH release. A neuron-to-astrocyte communication pathway is provided by glutamatergic neurons, which facilitate TGFα/NRG-dependent signaling in astrocytes. Tanycytes produce and respond to TGFα by synthesizing PGE2, which elicits TGFβ1 release.

Text mining of the figure suggests these Homo sapiens genes: TGFA, IGF1, TGFB1
